Relations of Homo sapiens GPBP1 in Comparative Toxicogenomics Database, through Pathway Commons

GPBP1 is affected by 4,4'-sulfonyldiphenol [PMID 31601247]; Aflatoxin B2 alpha [PMID 30157460]; FR900359 [PMID 37730182]; N(alpha)-methyl-L-tryptophan [PMID 31054353]; Silver [PMID 26014281]; Zinc deficiency [PMID 18593933]; acrolein [PMID 32699268]; acrylamide [PMID 32763439]; aflatoxin B1 [PMID 27153756]; aflatoxin M1 [PMID 30928695]; alpha-pinene [PMID 32699268]; aristolochic acid A [PMID 33212167]; benzo[a]pyrene [PMID 30157460]; benzo[a]pyrene diol epoxide I [PMID 19150397]; caffeine [PMID 35688186]; copper(II) sulfate [PMID 19549813]; dicrotophos [PMID 28302478]; disodium selenite [PMID 18175754]; doxorubicin [PMID 29803840]; formaldehyde [PMID 20655997]; methotrexate [PMID 24449571]; methylmercury chloride [PMID 28001369]; ozone [PMID 32699268]; paracetamol [PMID 21420995]; sunitinib [PMID 31533062].
GPBP1 is affected by testosterone [PMID 33359661]; urethane [PMID 28818685]; valproic acid [PMID 23179753]; volatile organic compound [PMID 32699268].